Reaction: 4-Trifluoromethylbenzoyl-CoA + H2O = 4-(trifluoromethyl)benzoic acid + CoA
Not balanced or not checked.
Compounds:
- 4-Trifluoromethylbenzoyl-CoA (MNXM1137284; sabiorkM:31613)
- H2O (WATER; mnx:WATER), H2O, charge 0, SMILES [H]O[H]
- 4-(trifluoromethyl)benzoic acid (MNXM37742; chebi:60696), C8H5F3O2, charge 0, SMILES O=C(O)C1=CC=C(C(F)(F)F)C=C1
- CoA (MNXM727276; chebi:57287), C21H32N7O16P3S, charge -4, SMILES CC(C)(COP(=O)([O-])OP(=O)([O-])OC[C@H]1O[C@@H](N2C=NC3=C2N=CN=C3N)[C@H](O)[C@@H]1OP(=O)([O-])[O-])[C@@H](O)C(=O)NCCC(=O)NCCS

The same reaction in each source database:
- SABIO-RK: H2O + 4-Trifluoromethylbenzoyl-CoA = Coenzyme A + 4-Trifluoromethylbenzoic acid

Names: 4-hydroxybenzoyl-CoA thioesterase
EC numbers: 3.1.2.23 (4-hydroxybenzoyl-CoA thioesterase)
Source identifiers: SABIO-RK 15493
MetaNetX MNXR194931
